Schematic mechanism of PN of ameliorating podocyte EMT by Wnt/Beta-catenin signaling pathway in STZ-induced diabetic rats
Panax Notoginseng Ameliorates Podocyte EMT by Targeting the Wnt/β-Catenin Signaling Pathway in STZ-Induced Diabetic Rats. Ling Xie, et al. Drug Des Devel Ther. 2020;14:527-538. PMC7008200, F9

Schematic mechanism of PN of ameliorating podocyte EMT by Wnt/β-catenin signaling pathway in STZ-induced diabetic rats.

Candidate Homo sapiens genes, from OCR of the figure and alias matching: WNT1, CTNNB1, SNAI1, ACTA1, NPHS1, ITK, SLC22A3
